THRB (thyroid hormone receptor, beta (erythroblastic leukemia viral (v-erb-a) oncogene homolog 2, avian))
Signalling relations curated in SPIKE. Organism: Homo sapiens.

Interacts with: CNOT1 (Y2H) [PMID 16778766]; MED25 (Y2H) [PMID 17641689]; NCOA6 (Y2H) [PMID 10866662, 17145710]; ALG1 [PMID 12039952]; PRMT2 (Y2H) [PMID 17145710]; ANP32A (IP) [PMID 16713569]; TP53 (IP) [PMID 16713569]; TRIP6 (IP) [PMID 16713569]; PSMC5 (IP) [PMID 16713569]